Arnt: innate immunity interactions
Curated in InnateDB. Organism: Mus musculus.

- Complex of 3 interactors (physical association; Cyp2s1 dna). chromatin immunoprecipitation assays, hepatoma cell line, PMID 17277313
- Complex of 3 interactors (physical association; Cyp2s1 dna). electrophoretic mobility supershift assay, hepatoma cell line, PMID 17277313